a very-long-chain 2,3-saturated fatty acyl-CoA + O2 = a very-long-chain (2E)-enoyl-CoA + H2O2
Rhea reaction RHEA:78847

Left side:
- a very-long-chain 2,3-saturated fatty acyl-CoA [very long-chain 3-substituted propanoyl-CoA(4−)]: CHEBI:83724; formula C24H35N7O17P3SR, charge -4; SMILES *CCC(=O)SCCNC(=O)CCNC(=O)[C@H](O)C(C)(C)COP(=O)([O-])OP(=O)([O-])OC[C@H]1O[C@@H](n2cnc3c(N)ncnc32)[C@H](O)[C@@H]1OP(=O)([O-])[O-]
- O2 [dioxygen]: CHEBI:15379; formula O2, charge 0; SMILES O=O
Right side:
- a very-long-chain (2E)-enoyl-CoA [very long-chain 2,3-trans-enoyl CoA(4−)]: CHEBI:83728; formula C24H33N7O17P3SR, charge -4; SMILES */C=C/C(=O)SCCNC(=O)CCNC(=O)[C@H](O)C(C)(C)COP(=O)([O-])OP(=O)([O-])OC[C@H]1O[C@@H](n2cnc3c(N)ncnc32)[C@H](O)[C@@H]1OP(=O)([O-])[O-]
- H2O2 [hydrogen peroxide]: CHEBI:16240; formula H2O2, charge 0; SMILES OO
Reaction SMILES (left to right): *CCC(=O)SCCNC(=O)CCNC(=O)[C@H](O)C(C)(C)COP(=O)([O-])OP(=O)([O-])OC[C@H]1O[C@@H](N2C=NC3=C2N=CN=C3N)[C@H](O)[C@@H]1OP(=O)([O-])[O-].O=O>>*/C=C/C(=O)SCCNC(=O)CCNC(=O)[C@H](O)C(C)(C)COP(=O)([O-])OP(=O)([O-])OC[C@H]1O[C@@H](N2C=NC3=C2N=CN=C3N)[C@H](O)[C@@H]1OP(=O)([O-])[O-].[H]OO[H]
Status: approved, chemically balanced.
Gene Ontology function: GO:0044535 very-long-chain fatty acyl-CoA oxidase activity
Comment: Parent reaction
Specific form of: a 2,3-saturated acyl-CoA + O2 = a (2E)-enoyl-CoA + H2O2 (RHEA:38959)
General form of 8 reaction(s):
- (6Z,9Z,12Z,15Z,18Z,21Z)-tetracosahexaenoyl-CoA + O2 = (2E,6Z,9Z,12Z,15Z,18Z,21Z)-tetracosaheptaenoyl-CoA + H2O2 (RHEA:39119)
- (6Z,9Z,12Z,15Z,18Z)-tetracosapentaenoyl-CoA + O2 = (2E,6Z,9Z,12Z,15Z,18Z)-tetracosahexaenoyl-CoA + H2O2 (RHEA:39135)
- tetracosanoyl-CoA + O2 = (2E)-tetracosenoyl-CoA + H2O2 (RHEA:40319)
- hexacosanoyl-CoA + O2 = (2E)-hexacosenoyl-CoA + H2O2 (RHEA:78631)
- (15Z)-tetracosenoyl-CoA + O2 = (2E,15Z)-tetracosadienoyl-CoA + H2O2 (RHEA:83047)
- (17Z)-hexacosenoyl-CoA + O2 = (2E,17Z)-hexacosadienoyl-CoA + H2O2 (RHEA:83115)
- triacontanoyl-CoA + O2 = (2E)-triacontenoyl-CoA + H2O2 (RHEA:85319)
- octacosanoyl-CoA + O2 = (2E)-octacosenoyl-CoA + H2O2 (RHEA:85323)

Enzymes curated in Swiss-Prot (7 proteins, 7 organisms):
- Homo sapiens (Human): ACOX1, Peroxisomal acyl-coenzyme A oxidase 1 (Q15067; physiological direction left-to-right; experimental; PMID:17458872, PMID:11734571, PMID:33234382)
- Bos taurus (Bovine): ACOX1, Peroxisomal acyl-coenzyme A oxidase 1 (Q3SZP5; physiological direction left-to-right; by similarity)
- Cavia porcellus (Guinea pig): ACOX1, Peroxisomal acyl-coenzyme A oxidase 1 (Q9Z1N0; physiological direction left-to-right; by similarity)
- Mus musculus (Mouse): Acox1, Peroxisomal acyl-coenzyme A oxidase 1 (Q9R0H0; physiological direction left-to-right; curator inference; PMID:11855929, PMID:38760332)
- Phascolarctos cinereus (Koala): ACOX1, Peroxisomal acyl-coenzyme A oxidase 1 (Q8HYL8; physiological direction left-to-right; by similarity)
- Pongo abelii (Sumatran orangutan) (Pongo pygmaeus abelii): ACOX1, Peroxisomal acyl-coenzyme A oxidase 1 (Q5RC19; physiological direction left-to-right; by similarity)
- Rattus norvegicus (Rat): Acox1, Peroxisomal acyl-coenzyme A oxidase 1 (P07872; physiological direction left-to-right; curator inference; PMID:1400324)
